MNXR188485: NADP nucleosidase

Reaction: ADP-D-ribose 2'-phosphate (MNXM1106059) + H(+) (MNXM1) + nicotinamide (MNXM216) = NADP(+) (MNXM5) + H2O (WATER)
Mass and charge balanced.
Compounds:
- ADP-D-ribose 2'-phosphate (MNXM1106059; chebi:58673), C15H20N5O17P3, charge -4, SMILES NC1=C2N=CN([C@@H]3O[C@H](COP(=O)([O-])OP(=O)([O-])OC4O[C@H](CO)[C@@H](O)[C@H]4O)[C@@H](O)[C@H]3OP(=O)([O-])[O-])C2=NC=N1
- H(+) (MNXM1; mnx:PROTON), H, charge 1, SMILES [H+]
- nicotinamide (MNXM216; chebi:17154), C6H6N2O, charge 0, SMILES NC(=O)C1=CC=CN=C1
- NADP(+) (MNXM5; chebi:58349), C21H25N7O17P3, charge -3, SMILES NC(=O)C1=CC=C[N+]([C@@H]2O[C@H](COP(=O)([O-])OP(=O)([O-])OC[C@H]3O[C@@H](N4C=NC5=C4N=CN=C5N)[C@H](OP(=O)([O-])[O-])[C@@H]3O)[C@@H](O)[C@H]2O)=C1
- H2O (WATER; mnx:WATER), H2O, charge 0, SMILES [H]O[H]
EC numbers: 3.2.2.5 (NAD(+) glycohydrolase); 3.2.2.6 (ADP-ribosyl cyclase/cyclic ADP-ribose hydrolase)

The same reaction in each source database:
- BiGG NADPN (NADP nucleosidase): H+ + Nicotinamide + ADPribose 2'-phosphate = H2O H2O + Nicotinamide adenine dinucleotide phosphate
- BiGG NADPNe (NADP nucleosidase,extracellular): H+ + Nicotinamide + ADPribose 2'-phosphate = H2O H2O + Nicotinamide adenine dinucleotide phosphate
- Rhea 19849: NADP(+) + H2O = ADP-D-ribose 2'-phosphate + nicotinamide + H(+)
- SABIO-RK 698: H2O + NADP+ = ADPribose 2'-phosphate + Nicotinamide
- VMH NADPN: Water + Nicotinamide adenine dinucleotide phosphate => h + ADP-D-ribose 2-phosphate(4-) + Nicotinamide
- VMH NADPNe: Water + Nicotinamide adenine dinucleotide phosphate => h + ADP-D-ribose 2-phosphate(4-) + Nicotinamide
